Curated chemical-gene interactions, Comparative Toxicogenomics Database
Organism: organism not stated

The compound results in decreased activity of protein:
- ACHE, BCHE (PMID 28800181)

The compound results in increased phosphorylation of protein:
- MAPK1, MAPK3 (PMID 26168186)

The compound binds to protein:
- ADRA1A (PMID 2158798)

The compound results in increased expression of mRNA:
- CREBBP (PMID 11705990)

Interactions in context:
- hydroxymaprotilin promotes the reaction [the compound binds to ADRA1A protein] (PMID 2158798)
- AGT protein alternative form inhibits the reaction [Enalapril results in decreased susceptibility to the compound] (PMID 2899445)
- 1-(5-Isoquinolinesulfonyl)-2-Methylpiperazine inhibits the reaction [the compound results in increased expression of CREBBP mRNA] (PMID 11705990)
- 2-(2-amino-3-methoxyphenyl)-4H-1-benzopyran-4-one inhibits the reaction [the compound results in increased expression of CREBBP mRNA] (PMID 11705990)
- MAPK1 protein promotes the reaction [the compound results in increased expression of CREBBP mRNA] (PMID 11705990)
- Prazosin inhibits the reaction [the compound results in increased expression of CREBBP mRNA] (PMID 11705990)
- EDN1 protein results in increased susceptibility to the compound (PMID 19948983)
- VIM mutant form promotes the reaction [the compound results in increased phosphorylation of MAPK1 protein] (PMID 26168186)
- VIM mutant form promotes the reaction [the compound results in increased phosphorylation of MAPK3 protein] (PMID 26168186)

Effects on cell and tissue processes:
- the compound results in decreased alpha-amylase activity (PMID 28800181)
- Copper inhibits the reaction [the compound results in decreased cytochrome-c oxidase activity], in Myocytes, Cardiac (PMID 23818984)
- INS protein inhibits the reaction [the compound results in increased gluconeogenesis], in Hepatocytes, Cells, Cultured (PMID 747652)
- Copper inhibits the reaction [the compound affects regulation of cell size], in Myocytes, Cardiac (PMID 23818984)
- the compound inhibits the reaction [RBCK1 protein results in increased regulation of cell size], in Myocytes, Cardiac, Cells, Cultured (PMID 17121852)
- AGT protein alternative form inhibits the reaction [Enalapril inhibits the reaction [the compound results in increased vasoconstriction]], in Testis (PMID 2899445)
- ANGPT1 protein inhibits the reaction [Lipopolysaccharides inhibits the reaction [the compound results in increased vasoconstriction]], in Mesenteric Arteries, Arterioles (PMID 16005988)

Compound: Phenylephrine (MeSH D010656)
